Piwi proteins and piRNAs step onto the systems biology stage
Piwi proteins and piRNAs step onto the systems biology stage. Josef P. Clark, et al. Adv Exp Med Biol. ;825:159-197. PMC4248790, F4

During early spermatogenesis, primary pre-pachytene piRNAs are produced from transposon and genic transcripts. These MILI-bound, sense-oriented piRNAs can then direct “Ping-pong” cycle production of MIWI2-bound or MILI-bound antisense piRNAs in primordial germ cells and spermatogonia, respectively. MIWI2-piRNA complexes are then able to translocate to the nucleus to initiate transcriptional gene silencing by promoting de novo DNA methylation. After meiosis and during spermatid maturation, non-repetitive pachytene piRNAs begin to dominate and load into both MILI and MIWI with the assistance of tudor-domain containing proteins. The post-pachytene MIWI and MILI complexes are hypothesized to regulate target transcripts post-transcriptionally.

Possible Homo sapiens genes, matched automatically to the figure's text: DNMT3L, DNMT3A, DNMT3B, MOV10L1, WDR77, PRMT5, FKBP6, TDRD1, TDRD9
